ZEB1: pathway-derived functional interactions
Reactome functional interaction network. Organism: Homo sapiens.

ZEB1 acts on [expression control] ATMIN, CASP14, CCNK, CD44, CHD6, CSF2, DEAF1, EHF, ERCC1, ETV7, EVL, FHOD1, GSC, GSK3A, HIC1, HOXC5, HOXC6, IFI27, IL1A, IL1B, IL4I1, IRF2, IRF7, KAT8, KDF1, KLC3, KLK6, KLK8, KRT4, KRTDAP, LRCH4, NCOA3, NFATC4, NPNT, POU2F2, PRKAR1A, PTEN, PTPN6, PTPRC, RUNX3, SP140, SPIB, SRCAP, TAF3, TDRD1, TRIM37, UNC45A, ZBTB32, ZC3H12A, ZFP62, ZMIZ2, ZNF70, ZNF750, ZNF823.
ZEB1 is acted on by [expression control] E2F6, EP300, GATA2, JUN, MAX, SMAD1, SPI1, TAL1.
ZEB1 is functionally linked, without direction, to [predicted, same complex, shared input] CTBP1.
ZEB1 is functionally linked, without direction, to [same complex, shared input] SUMO1.